PA (Phosphatidic acid)
Signalling relations curated in SPIKE. Organism: Homo sapiens.

Upstream: PLD1 activates (+) PA [Wang 2006, PMID 16574237]
Downstream: PA activates (+) MTOR by physical interaction [Wang 2006, PMID 16574237] [Fang 2001, PMID 11729323]
Downstream: PA activates (+) RAF1 by physical interaction [Wang 2006, PMID 16574237] [Rizzo 2000, PMID 10801816]